Organism: Mycobacterium tuberculosis (strain CDC 1551 / Oshkosh)

Member: Phosphomethylpyrimidine synthase, gene thiC (MT0437), UniProt P9WG78, EC 4.1.99.17
  5-amino-1-(5-phospho-beta-D-ribosyl)imidazole + S-adenosyl-L-methionine = 4-amino-2-methyl-5-(phosphooxymethyl)pyrimidine + CO + 5'-deoxyadenosine + formate + L-methionine + 3 H(+) [RHEA:24840]
  Cofactors: [4Fe-4S] cluster
  Evidence for the pathway: by sequence model
Member: Thiazole synthase, gene thiG (MT0430), UniProt P9WG72, EC 2.8.1.10
  [ThiS sulfur-carrier protein]-C-terminal-Gly-aminoethanethioate + 2-iminoacetate + 1-deoxy-D-xylulose 5-phosphate = [ThiS sulfur-carrier protein]-C-terminal Gly-Gly + 2-[(2R,5Z)-2-carboxy-4-methylthiazol-5(2H)-ylidene]ethyl phosphate + 2 H2O + H(+) [RHEA:26297]
  Location: Cytoplasm
  Function: Catalyzes the rearrangement of 1-deoxy-D-xylulose 5-phosphate (DXP) to produce the thiazole phosphate moiety of thiamine. Sulfur is provided by the thiocarboxylate moiety of the carrier protein ThiS. In vitro, sulfur can be provided by H(2)S.
  Evidence for the pathway: by sequence model

Sub-pathway: 4-amino-2-methyl-5-diphosphomethylpyrimidine from 5-amino-1-(5-phospho-D-ribosyl)imidazole
Step 2 of 3: Hydroxymethylpyrimidine/phosphomethylpyrimidine kinase, gene thiD (MT0436), UniProt P9WG76, EC 2.7.1.49, 2.7.4.7
  4-amino-5-hydroxymethyl-2-methylpyrimidine + ATP = 4-amino-2-methyl-5-(phosphooxymethyl)pyrimidine + ADP + H(+) [RHEA:23096]
  4-amino-2-methyl-5-(phosphooxymethyl)pyrimidine + ATP = 4-amino-2-methyl-5-(diphosphooxymethyl)pyrimidine + ADP [RHEA:19893]
  Function: Catalyzes the phosphorylation of hydroxymethylpyrimidine phosphate (HMP-P) to HMP-PP, and of HMP to HMP-P.
Step 3 of 3: Hydroxymethylpyrimidine/phosphomethylpyrimidine kinase, gene thiD (MT0436), UniProt P9WG76, EC 2.7.1.49, 2.7.4.7
  4-amino-5-hydroxymethyl-2-methylpyrimidine + ATP = 4-amino-2-methyl-5-(phosphooxymethyl)pyrimidine + ADP + H(+) [RHEA:23096]
  4-amino-2-methyl-5-(phosphooxymethyl)pyrimidine + ATP = 4-amino-2-methyl-5-(diphosphooxymethyl)pyrimidine + ADP [RHEA:19893]

Sub-pathway: thiamine phosphate from 4-amino-2-methyl-5-diphosphomethylpyrimidine and 4-methyl-5-(2-phosphoethyl)-thiazole
Step 1 of 1: Thiamine-phosphate synthase, gene thiE (MT0427), UniProt P9WG74, EC 2.5.1.3
  2-[(2R,5Z)-2-carboxy-4-methylthiazol-5(2H)-ylidene]ethyl phosphate + 4-amino-2-methyl-5-(diphosphooxymethyl)pyrimidine + 2 H(+) = thiamine phosphate + CO2 + diphosphate [RHEA:47844]
  2-(2-carboxy-4-methylthiazol-5-yl)ethyl phosphate + 4-amino-2-methyl-5-(diphosphooxymethyl)pyrimidine + 2 H(+) = thiamine phosphate + CO2 + diphosphate [RHEA:47848]
  4-methyl-5-(2-phosphooxyethyl)-thiazole + 4-amino-2-methyl-5-(diphosphooxymethyl)pyrimidine + H(+) = thiamine phosphate + diphosphate [RHEA:22328]
  Cofactors: Mg(2+)
  Function: Condenses 4-methyl-5-(beta-hydroxyethyl)thiazole monophosphate (THZ-P) and 2-methyl-4-amino-5-hydroxymethyl pyrimidine pyrophosphate (HMP-PP) to form thiamine monophosphate (TMP).

Sub-pathway: thiamine diphosphate from thiamine phosphate
Step 1 of 1: Thiamine-monophosphate kinase, gene thiL (MT3055), UniProt P9WG70, EC 2.7.4.16
  thiamine phosphate + ATP = thiamine diphosphate + ADP [RHEA:15913]
  Function: Catalyzes the ATP-dependent phosphorylation of thiamine-monophosphate (TMP) to form thiamine-pyrophosphate (TPP), the active form of vitamin B1.
  Evidence for the pathway: by sequence model

Pathway: thiamine diphosphate biosynthesis (cofactor biosynthesis) in Mycobacterium tuberculosis (strain CDC 1551 / Oshkosh).
